Reaction catalysed:
- a 5-methoxy-2-methyl-3-(all-trans-polyprenyl)benzene-1,4-diol + AH2 + O2 = a 3-demethylubiquinol + A + H2O
Rhea reactions: a 5-methoxy-2-methyl-3-(all-trans-polyprenyl)benzene-1,4-diol + AH2 + O2 = a 3-demethylubiquinol + A + H2O (RHEA:50908)
Cofactors recorded on its proteins: Fe cation (116), FAD (2)
Pathways recorded on its proteins:
- Cofactor biosynthesis; ubiquinone biosynthesis (118)

Swiss-Prot proteins (118 in 118 organisms):
- Acidovorax ebreus (strain TPSY) (Diaphorobacter sp. (strain TPSY)): coq7 (B9MDA8)
- Acidovorax sp. (strain JS42): coq7 (A1W3V1)
- Acinetobacter baumannii (strain AB0057): coq7 (B7IB81)
- Acinetobacter baumannii (strain AB307-0294): coq7 (B7H121)
- Acinetobacter baumannii (strain ACICU): coq7 (B2HTV8)
- Acinetobacter baumannii (strain ATCC 17978 / DSM 105126 / CIP 53.77 / LMG 1025 / NCDC KC755 / 5377): coq7 (A3M6L7)
- Acinetobacter baumannii (strain SDF): coq7 (B0VM45)
- Acinetobacter baylyi (strain ATCC 33305 / BD413 / ADP1): coq7 (Q6F9T3)
- Albidiferax ferrireducens (strain ATCC BAA-621 / DSM 15236 / T118) (Rhodoferax ferrireducens): coq7 (Q220S2)
- Alcanivorax borkumensis (strain ATCC 700651 / DSM 11573 / NCIMB 13689 / SK2): coq7 (Q0VMY0)
- Aromatoleum aromaticum (strain DSM 19018 / LMG 30748 / EbN1) (Azoarcus sp. (strain EbN1)): coq7 (Q5P7T5)
- Azoarcus olearius: coq7 (A1K973)
- Azotobacter vinelandii (strain DJ / ATCC BAA-1303): coq7 (C1DHY3)
- Bordetella avium (strain 197N): coq7 (Q2KYH8)
- Bordetella bronchiseptica (strain ATCC BAA-588 / NCTC 13252 / RB50) (Alcaligenes bronchisepticus): coq7 (Q7WP11)
- Bordetella parapertussis (strain 12822 / ATCC BAA-587 / NCTC 13253): coq7 (Q7W1A7)
- Bordetella pertussis (strain Tohama I / ATCC BAA-589 / NCTC 13251): coq7 (Q7VUE5)
- Bordetella petrii (strain ATCC BAA-461 / DSM 12804 / CCUG 43448 / CIP 107267 / Se-1111R): coq7 (A9I769)
- Burkholderia ambifaria (strain ATCC BAA-244 / DSM 16087 / CCUG 44356 / LMG 19182 / AMMD) (Burkholderia cepacia (strain AMMD)): coq7 (Q0BIL1)
- Burkholderia ambifaria (strain MC40-6): coq7 (B1YSR4)
- Burkholderia cenocepacia (strain ATCC BAA-245 / DSM 16553 / LMG 16656 / NCTC 13227 / J2315 / CF5610) (Burkholderia cepacia (strain J2315)): coq7 (B4E6K2)
- Burkholderia cenocepacia (strain HI2424): coq7 (A0K476)
- Burkholderia lata (strain ATCC 17760 / DSM 23089 / LMG 22485 / NCIMB 9086 / R18194 / 383): coq7 (Q39JY0)
- Burkholderia mallei (strain ATCC 23344): coq7 (Q62GR7)
- Burkholderia mallei (strain NCTC 10229): coq7 (A2S5V5)
- Burkholderia mallei (strain NCTC 10247): coq7 (A3MR53)
- Burkholderia mallei (strain SAVP1): coq7 (A1V0S8)
- Burkholderia multivorans (strain ATCC 17616 / 249): coq7 (A9AJ26)
- Burkholderia orbicola (strain AU 1054): coq7 (Q1BZH3)
- Burkholderia orbicola (strain MC0-3): coq7 (B1JUW2)
- Burkholderia pseudomallei (strain 1106a): coq7 (A3NZM5)
- Burkholderia pseudomallei (strain 1710b): coq7 (Q3JNC9)
- Burkholderia pseudomallei (strain 668): coq7 (A3NDX4)
- Burkholderia pseudomallei (strain K96243): coq7 (Q63QI7)
- Burkholderia thailandensis (strain ATCC 700388 / DSM 13276 / CCUG 48851 / CIP 106301 / E264): coq7 (Q2SZJ3)
- Burkholderia vietnamiensis (strain G4 / LMG 22486) (Burkholderia cepacia (strain R1808)): coq7 (A4JB84)
- Chromobacterium violaceum (strain ATCC 12472 / DSM 30191 / JCM 1249 / CCUG 213 / NBRC 12614 / NCIMB 9131 / NCTC 9757 / MK): coq7 (Q7NSP9)
- Chromohalobacter israelensis (strain ATCC BAA-138 / DSM 3043 / CIP 106854 / NCIMB 13768 / 1H11) (Chromohalobacter salexigens): coq7 (Q1QZ39)
- Coxiella burnetii (strain CbuG_Q212) (Coxiella burnetii (strain Q212)): coq7 (B6J3G0)
- Coxiella burnetii (strain Dugway 5J108-111): coq7 (A9KB88)
- Coxiella burnetii (strain RSA 331 / Henzerling II): coq7 (A9NAW1)
- Coxiella burnetii (strain RSA 493 / Nine Mile phase I): coq7 (Q83AL3)
- Cupriavidus metallidurans (strain ATCC 43123 / DSM 2839 / NBRC 102507 / CH34) (Ralstonia metallidurans): coq7 (Q1LIL6)
- Cupriavidus necator (strain ATCC 17699 / DSM 428 / KCTC 22496 / NCIMB 10442 / H16 / Stanier 337) (Ralstonia eutropha): coq7 (Q0K6L4)
- Cupriavidus pinatubonensis (strain JMP 134 / LMG 1197) (Cupriavidus necator (strain JMP 134)): coq7 (Q46WY4)
- Cupriavidus taiwanensis (strain DSM 17343 / BCRC 17206 / CCUG 44338 / CIP 107171 / LMG 19424 / R1) (Ralstonia taiwanensis (strain LMG 19424)): coq7 (B3R6W9)
- Dechloromonas aromatica (strain RCB): coq7 (Q47IC7)
- Delftia acidovorans (strain DSM 14801 / SPH-1): coq7 (A9BXN5)
- Ectopseudomonas mendocina (strain ymp) (Pseudomonas mendocina): coq7 (A4XZC2)
- Escherichia coli (strain K12): ubiF (P75728)
- Francisella philomiragia subsp. philomiragia (strain ATCC 25017 / CCUG 19701 / FSC 153 / O#319-036): coq7 (B0TZT4)
- Francisella tularensis subsp. holarctica (strain FTNF002-00 / FTA): coq7 (A7NC15)
- Francisella tularensis subsp. holarctica (strain LVS): coq7 (Q2A3K5)
- Francisella tularensis subsp. holarctica (strain OSU18): coq7 (Q0BM15)
- Francisella tularensis subsp. mediasiatica (strain FSC147): coq7 (B2SH27)
- Francisella tularensis subsp. novicida (strain ATCC 15482 / CCUG 33449 / U112): coq7 (A0Q6K1)
- Francisella tularensis subsp. tularensis (strain FSC 198): coq7 (Q14IS8)
- Francisella tularensis subsp. tularensis (strain SCHU S4 / Schu 4): coq7 (Q5NHC6)
- Francisella tularensis subsp. tularensis (strain WY96-3418): coq7 (A4IY33)
- Herbaspirillum seropedicae: coq7 (A2RPN0)
- Herminiimonas arsenicoxydans: coq7 (A4G1T0)
- Janthinobacterium sp. (strain Marseille) (Minibacterium massiliensis): coq7 (A6SUN5)
- Laribacter hongkongensis (strain HLHK9): coq7 (C1D7C0)
- Legionella pneumophila (strain Corby): coq7 (A5I9H9)
- Legionella pneumophila (strain Lens): coq7 (Q5X0J0)
- Legionella pneumophila (strain Paris): coq7 (Q5X963)
- Legionella pneumophila subsp. pneumophila (strain Philadelphia 1 / ATCC 33152 / DSM 7513): coq7 (Q5ZZI2)
- Marinomonas sp. (strain MWYL1): coq7 (A6VZM4)
- Methylibium petroleiphilum (strain ATCC BAA-1232 / LMG 22953 / PM1): coq7 (A2SKI7)
- Neisseria meningitidis serogroup C / serotype 2a (strain ATCC 700532 / DSM 15464 / FAM18): ubiM (A1KVW0)
- Nitrosococcus oceani (strain ATCC 19707 / BCRC 17464 / JCM 30415 / NCIMB 11848 / C-107): coq7 (Q3JCJ6)
- Nitrosomonas europaea (strain ATCC 19718 / CIP 103999 / KCTC 2705 / NBRC 14298): coq7 (Q82U40)
- Nitrosomonas eutropha (strain DSM 101675 / C91 / Nm57): coq7 (Q0AIU7)
- Nitrosospira multiformis (strain ATCC 25196 / NCIMB 11849 / C 71): coq7 (Q2YC72)
- Paraburkholderia phytofirmans (strain DSM 17436 / LMG 22146 / PsJN) (Burkholderia phytofirmans): coq7 (B2SYY5)
- Paraburkholderia xenovorans (strain LB400): coq7 (Q13TY2)
- Paracidovorax citrulli (strain AAC00-1) (Acidovorax citrulli): coq7 (A1TKP1)
- Polaromonas naphthalenivorans (strain CJ2): coq7 (A1VJY7)
- Polaromonas sp. (strain JS666 / ATCC BAA-500): coq7 (Q12FJ1)
- Polynucleobacter asymbioticus (strain DSM 18221 / CIP 109841 / QLW-P1DMWA-1) (Polynucleobacter necessarius subsp. asymbioticus): coq7 (A4SV64)
- Polynucleobacter necessarius subsp. necessarius (strain STIR1): coq7 (B1XT00)
- Pseudomonas aeruginosa (strain ATCC 15692 / DSM 22644 / CIP 104116 / JCM 14847 / LMG 12228 / 1C / PRS 101 / PAO1): coq7 (Q9I5R6)
- Pseudomonas aeruginosa (strain LESB58): coq7 (B7V613)
- Pseudomonas aeruginosa (strain UCBPP-PA14): coq7 (Q02TB1)
- Pseudomonas entomophila (strain DSM 28517 / CCUG 61470 / CECT 7985 / L48): coq7 (Q1IFZ3)
- Pseudomonas fluorescens (strain ATCC BAA-477 / NRRL B-23932 / Pf-5): coq7 (Q4K507)
- Pseudomonas fluorescens (strain Pf0-1): coq7 (Q3K5V9)
- Pseudomonas fluorescens (strain SBW25): coq7 (C3K303)
- Pseudomonas paraeruginosa (strain DSM 24068 / PA7) (Pseudomonas aeruginosa (strain PA7)): coq7 (A6UZF6)
- Pseudomonas putida (strain ATCC 47054 / DSM 6125 / CFBP 8728 / NCIMB 11950 / KT2440): coq7 (Q88QR1)
- Pseudomonas putida (strain ATCC 700007 / DSM 6899 / JCM 31910 / BCRC 17059 / LMG 24140 / F1): coq7 (A5VXM0)
- Pseudomonas putida (strain GB-1): coq7 (B0KK40)
- Pseudomonas putida (strain W619): coq7 (B1JE29)
- Pseudomonas savastanoi pv. phaseolicola (strain 1448A / Race 6) (Pseudomonas syringae pv. phaseolicola (strain 1448A / Race 6)): coq7 (Q48NP2)
- Pseudomonas syringae pv. syringae (strain B728a): coq7 (Q4ZML8)
- Pseudomonas syringae pv. tomato (strain ATCC BAA-871 / DC3000): coq7 (Q889Z8)
- Psychrobacter arcticus (strain DSM 17307 / VKM B-2377 / 273-4): coq7 (Q4FRJ8)
- Psychrobacter cryohalolentis (strain ATCC BAA-1226 / DSM 17306 / VKM B-2378 / K5): coq7 (Q1QA35)
- Psychrobacter sp. (strain PRwf-1): coq7 (A5WDY5)
- Ralstonia nicotianae (strain ATCC BAA-1114 / GMI1000) (Ralstonia solanacearum): coq7 (Q8XVH7)
- Ralstonia pickettii (strain 12J): coq7 (B2UCY7)
- Rhodospirillum rubrum (strain ATCC 11170 / ATH 1.1.1 / DSM 467 / LMG 4362 / NCIMB 8255 / S1): coq7 (Q2RNK3)
- Saccharomyces cerevisiae (strain ATCC 204508 / S288c) (Baker's yeast): CAT5 (P41735)
- Saccharophagus degradans (strain 2-40 / ATCC 43961 / DSM 17024): coq7 (Q21MQ9)
- Schizosaccharomyces pombe (strain 972 / ATCC 24843) (Fission yeast): coq7 (O74826)
- Stutzerimonas stutzeri (strain A1501) (Pseudomonas stutzeri): coq7 (A4VHK4)
- Thiobacillus denitrificans (strain ATCC 25259 / T1): coq7 (Q3SGX7)
- Variovorax paradoxus (strain S110): coq7 (C5CPL7)
- Verminephrobacter eiseniae (strain EF01-2): coq7 (A1WHG6)
- Xanthomonas campestris pv. campestris (strain 8004): coq7 (Q4UZF3)
- Xanthomonas campestris pv. campestris (strain ATCC 33913 / DSM 3586 / NCPPB 528 / LMG 568 / P 25): coq7 (Q8PD67)
- Xanthomonas citri pv. citri (strain 306): coq7 (Q8PQ42)
- Xanthomonas euvesicatoria pv. vesicatoria (strain 85-10) (Xanthomonas campestris pv. vesicatoria): coq7 (Q3BYB0)
- Xanthomonas oryzae pv. oryzae (strain KACC10331 / KXO85): coq7 (Q5GV65)
- Xanthomonas oryzae pv. oryzae (strain MAFF 311018): coq7 (Q2NYE2)
- Xanthomonas oryzae pv. oryzae (strain PXO99A): coq7 (B2SL08)
- Xylella fastidiosa (strain 9a5c): coq7 (Q9PD41)
- Xylella fastidiosa (strain Temecula1 / ATCC 700964): coq7 (Q87DD2)

This is EC 1.14.99.60, 3-demethoxyubiquinol 3-hydroxylase.
Other names: 6-methoxy-3-methyl-2-(all-trans-polyprenyl)-1,4-benzoquinol 5-hydroxylase; COQ7
Class: Oxidoreductases (EC 1.-.-.-) > Acting on paired donors, with incorporation or reduction of molecular oxygen. The oxygen incorporated need not be derived from O2 (EC 1.14.-.-) > Miscellaneous (EC 1.14.99.-)
Comments:
- This prokaryotic enzyme catalyzes the last hydroxylation reaction during the biosynthesis of ubiquinone.
